Compound: (4R)-4-Hydroxy-2-oxoglutarate
KEGG compound C05946
Also called: (R)-2-Hydroxy-4-oxopentanedioate; D-4-Hydroxy-2-oxoglutarate

[Properties]
  Formula: C5H6O6
  Exact mass: 162.0164
  Mol weight: 162.10

[Reactions]
  (4R)-4-Hydroxy-2-oxoglutarate <=> Pyruvate + Glyoxylate (R00471, EC 4.1.3.16)
  L-erythro-4-Hydroxyglutamate + 2-Oxoglutarate <=> (4R)-4-Hydroxy-2-oxoglutarate + L-Glutamate (R05052, EC 2.6.1.1, 2.6.1.23)
  D-Aspartate + (4R)-4-Hydroxy-2-oxoglutarate <=> Oxaloacetate + L-erythro-4-Hydroxyglutamate (R05053, EC 2.6.1.21)

[Pathways]
  Arginine and proline metabolism (map00330)
  Metabolic pathways (map01100)

[Cross-references]
  PubChem: 8230
  ChEBI: 4083 62213
  PDB-CCD: IO9[PDBj]
  J-GLOBAL: J465.641E
